MNXR121715: reaction in the MetaNetX namespace

Reaction: N(6)-(dimethylallyl)adenosine 5'-triphosphate (MNXM3671) + a reduced flavin (MNXM728238) + O2 (MNXM735438) = 9-ribosyl-trans-zeatin 5'-triphosphate (MNXM5963) + an oxidized flavin (MNXM729100) + H2O (WATER)
Not balanced or not checked.
Compounds:
- N(6)-(dimethylallyl)adenosine 5'-triphosphate (MNXM3671; chebi:73532), C15H20N5O13P3, charge -4, SMILES CC(C)=CCNC1=NC=NC2=C1N=CN2[C@@H]1O[C@H](COP(=O)([O-])OP(=O)([O-])OP(=O)([O-])[O-])[C@@H](O)[C@H]1O
- a reduced flavin (MNXM728238; chebi:62787), C12H11N4O2*, charge 0, SMILES [*]N1C2=CC(C)=C(C)C=C2NC2=C1NC(=O)NC2=O
- O2 (MNXM735438; chebi:15379), O2, charge 0, SMILES O=O
- 9-ribosyl-trans-zeatin 5'-triphosphate (MNXM5963; chebi:87953), C15H20N5O14P3, charge -4, SMILES C/C(=C\CNC1=NC=NC2=C1N=CN2[C@@H]1O[C@H](COP(=O)([O-])OP(=O)([O-])OP(=O)([O-])[O-])[C@@H](O)[C@H]1O)CO
- an oxidized flavin (MNXM729100; chebi:60531), C12H8N4O2*, charge -1, SMILES [*]N1C2=CC(C)=C(C)C=C2N=C2C(=O)[N-]C(=O)N=C21
- H2O (WATER; mnx:WATER), H2O, charge 0, SMILES [H]O[H]
EC numbers: 1.14.14

The same reaction in each source database:
- MetaCyc RXN-4304: N6-(Delta2-isopentenyl)-adenosine 5'-triphosphate + dioxygen + a reduced [NADPH-hemoprotein reductase] => trans-zeatin riboside triphosphate + an oxidized [NADPH-hemoprotein reductase] + H2O
